Caption: Schematic displaying the sites of intervention and chemogenetic approach to activate parasympathetic vagal pathway to the heart. Selective expression of designer receptors exclusively activated by designer drugs (DREADDs) within paraventricular nucleus oxytocin (PVN OXT) neurons or cardiac cholinergic (ChAT) neurons of the cardiac ganglia provides for cell-specific and chronic activation of those neurons by the designer drug, clozapine N-oxide (CNO). Chemogenetic activation of PVN OXT/ICG ChAT Cre neurons decreases heart rate, cardiac inflammation and fibrosis, mortality and increases cardiac functions i.e., ejection fraction, stroke volume, cardiac output, and heart rate recovery following peak effort capacity. This approach circumvents the off-target effects of electrical vagal nerve stimulation (VNS) and is a novel target of opportunity for potent and selective treatments that increase parasympathetic tone to the heart, with its many cardioprotective benefits.
Paper: Novel approaches to restore parasympathetic activity to the heart in cardiorespiratory diseases. Jhansi Dyavanapalli. Am J Physiol Heart Circ Physiol. 2020 Dec 1;319(6):H1153-H1161. PMC7792713, F2
Pathway figure: Novel approaches to restore parasympathetic activity to the heart in cardiorespiratory diseases
